Glycogen biosynthesis in Shewanella sp. (strain ANA-3)

Class: Glycan biosynthesis

Member: Glucose-1-phosphate adenylyltransferase, gene glgC (Shewana3_2931), UniProt A0KZD8, EC 2.7.7.27
  alpha-D-glucose 1-phosphate + ATP + H(+) = ADP-alpha-D-glucose + diphosphate [RHEA:12120]
  Function: Involved in the biosynthesis of ADP-glucose, a building block required for the elongation reactions to produce glycogen. Catalyzes the reaction between ATP and alpha-D-glucose 1-phosphate (G1P) to produce pyrophosphate and ADP-Glc.
  Evidence for the pathway: by sequence model
